PLAUR (plasminogen activator, urokinase receptor)
Signalling relations curated in SPIKE. Organism: Homo sapiens.

Member of: urokinase plasminogen activator (one-chain):uPAR (complex)
Upstream: PLAU activates (+) PLAUR. Extracted automatically from Kegg XML filespath:hsa04610
Interacts with: PLAU (IP) [PMID 16189514]; FYN (IP) [PMID 16713569]; PFN2 (IP) [PMID 16169070]; VTN (IP) [PMID 16189514]; HCK (IP) [PMID 16189514]; CCR5 (Y2H) [PMID 17145710]; EEF1A1 (IP) [PMID 16169070]; SUMO2 (Y2H) [PMID 16169070, 17145710]; SURF2 (IP) [PMID 16169070]